Pathway: selenocysteinyl-tRNA(Sec) biosynthesis
Organism: Chloroherpeton thalassium (strain ATCC 35110 / GB-78)

Class: Aminoacyl-tRNA biosynthesis

Sub-pathway: L-seryl-tRNA(Sec) from L-serine and tRNA(Sec)
Step 1 of 1: Serine--tRNA ligase, gene serS (Ctha_0562), UniProt B3QV79, EC 6.1.1.11
  tRNA(Ser) + L-serine + ATP = L-seryl-tRNA(Ser) + AMP + diphosphate + H(+) [RHEA:12292]
  tRNA(Sec) + L-serine + ATP = L-seryl-tRNA(Sec) + AMP + diphosphate + H(+) [RHEA:42580]
  Location: Cytoplasm
  Function: Catalyzes the attachment of serine to tRNA(Ser). Is also able to aminoacylate tRNA(Sec) with serine, to form the misacylated tRNA L-seryl-tRNA(Sec), which will be further converted into selenocysteinyl-tRNA(Sec).
  Evidence for the pathway: by sequence model
